Relations of Homo sapiens UVRAG in PhosphoSitePlus, through Pathway Commons

UVRAG has its phosphorylation controlled by CSNK1A1 [PMID 25533187, 30686098]; MTOR [PMID 18691976, 19369195, 20068231, 20097925, 21712546, 21983960 and 16 more].